Signaling events mediated by HDAC Class I
Source: NCI Pathway Interaction Database, through Pathway Commons. Organism: Homo sapiens.
Genes (75): BTRC, CHD3, CHD4, CREBBP, EP300, FKBP3, GATA1, GATA2, GATAD2A, GATAD2B, H2AC20, H2BC21, H3C13, H3C14, H3C15, H4C1, H4C11, H4C12, H4C13, H4C14, H4C15, H4C16, H4C2, H4C3, H4C4, H4C5, H4C6, H4C8, H4C9, HDAC1, HDAC2, HDAC3, HDAC8, KAT2B, MAX, MBD2, MBD3, MBD3L2, MTA2, MXD1, NCOR1, NCOR2, NFKB1, NFKBIA, NR2C1, NUP153, NUP210, NUP214, NUP62, PPARG, PRKACA, PRMT5, RAN, RANBP2, RANGAP1, RBBP4, RBBP7, RELA, SAP18, SAP30, SIN3A, SIN3B, SMAD7, SMG5, SMURF1, STAT3, SUMO1, TFCP2, TNF, TNFRSF1A, UBE2I, WDR77, XPO1, YY1, ZFPM1
Pathway Commons derived these pairs by rule from the database's reactions. Any PMIDs belong to those reactions, and may not test the pair.

Relations between its molecules:
- BTRC changes the state of HDAC3; NFKB1 [PMID 7479848, 7479976, 8550590, 8649784, 9535861, 9990853 and 7 more]; NFKBIA [PMID 7479848, 7479976, 8550590, 8649784, 9990852, 9990853 and 8 more]; RELA [PMID 7479848, 7479976, 8550590, 8649784, 9990853, 10918611 and 4 more].
- CREBBP changes the state of RELA [PMID 11533489, 12456660, 16135789, 19521399]; STAT3; YY1 [PMID 11486036].
- EP300 changes the state of RELA [PMID 11533489, 12456660, 16135789, 19047049, 19521399]; STAT3 [PMID 15653507, 16285960]; YY1 [PMID 11486036].
- HDAC1 changes the state of H2AC20, H2BC21, H4C1, H4C11, H4C12, H4C13, H4C14, H4C15, H4C16, H4C2, H4C3, H4C4, H4C5, H4C6, H4C8, H4C9 [PMID 8843877, 9139820, 9150135, 9150137, 9651585, 9790534 and 53 more]; H3C13, H3C14, H3C15 [PMID 8843877, 9139820, 9150135, 9150137, 9651585, 9790534 and 55 more].
- HDAC2 changes the state of H2AC20, H2BC21, H3C13, H3C14, H3C15, H4C1, H4C11, H4C12, H4C13, H4C14, H4C15, H4C16, H4C2, H4C3, H4C4, H4C5, H4C6, H4C8, H4C9 [PMID 8843877, 9139820, 9150135, 9150137, 9651585, 9790534 and 53 more].
- HDAC3 changes the state of H2AC20, H2BC21, H3C13, H3C14, H3C15, H4C1, H4C11, H4C12, H4C13, H4C14, H4C15, H4C16, H4C2, H4C3, H4C4, H4C5, H4C6, H4C8, H4C9 [PMID 8843877, 9139820, 9150135, 9150137, 9651585, 9790534 and 56 more]; PPARG [PMID 16371367]; RELA [PMID 11533489].
- HDAC8 changes the state of H2AC20, H2BC21, H3C13, H3C14, H3C15, H4C1, H4C11, H4C12, H4C13, H4C14, H4C15, H4C16, H4C2, H4C3, H4C4, H4C5, H4C6, H4C8, H4C9 [PMID 8843877, 9139820, 9150135, 9150137, 9651585, 9790534 and 51 more].
- KAT2B changes the state of YY1 [PMID 11486036].
- Each of NCOR1, NCOR2 changes the state of PPARG [PMID 16371367].
- Each of NUP153, NUP210, NUP214, NUP62, RANBP2 changes the state of HDAC1 [PMID 11960997, 12393750]; RAN [PMID 8113738, 9214382, 9512417, 9660920, 9837918, 10454574 and 22 more]; SUMO1 [PMID 10892746, 11960997, 12032081, 12393750]; XPO1 [PMID 8113738, 9837918, 10454574, 11124902, 11231581, 11289803 and 8 more].
- PRKACA changes the state of SMG5 [PMID 14701748, 16809764].
- RANGAP1 changes the state of HDAC1 [PMID 11960997, 12393750]; RAN [PMID 7878053, 10454574, 11231159, 11960997, 12032081, 12393750]; SUMO1 [PMID 10892746, 11960997, 12032081, 12393750]; XPO1 [PMID 10454574, 11960997, 12032081, 12393750].
- SMURF1 changes the state of HDAC1 [PMID 11278251, 12408818]; SMAD7 [PMID 11278251, 12408818, 14657019].
- TNF changes the state of HDAC3; NFKB1 [PMID 7534305, 9374527, 9378980, 9535218, 9973483, 10022265 and 15 more]; NFKBIA [PMID 7532385, 7534305, 9374527, 10802230, 12723939, 12883408 and 8 more]; PPARG [PMID 16030167, 16371367, 33049310]; RELA [PMID 7534305, 7956951, 9374527, 9378980, 9535218, 9973483 and 23 more].
- TNFRSF1A changes the state of HDAC3; NFKB1 [PMID 10356400, 11684013]; PPARG [PMID 16371367]; RELA [PMID 10356400, 11533489, 11684013, 28864214].
- UBE2I changes the state of HDAC1 [PMID 11960997, 12393750]; RAN, XPO1 [PMID 10454574, 11960997, 12032081, 12393750]; SUMO1 [PMID 10892746, 11960997, 12032081, 12393750].
- Each of BTRC, TNF, TNFRSF1A controls phosphorylation of NFKBIA.
- PRKACA controls phosphorylation of HDAC8 [PMID 14701748, 15242608, 16809764, 31633931].
- Each of NUP153, NUP210, NUP214, NUP62, RANBP2 controls transport of HDAC1; RAN [PMID 8113738, 9214382, 9512417, 9660920, 9837918, 11124902 and 18 more]; XPO1 [PMID 8113738, 9837918, 11124902, 11231581, 11289803, 11451485 and 4 more].
- Each of TNF, TNFRSF1A controls transport of HDAC3.
- Found in complexes with one another: CHD3, CHD4, GATA1, GATAD2A, GATAD2B, HDAC1, HDAC2, MBD3, MTA2, RBBP4, RBBP7, ZFPM1 [PMID 9150133, 9150134, 9150135, 9620804, 9651585, 9702189 and 51 more].
- Found in complexes with one another: HDAC1, HDAC2, MAX, MXD1, RBBP4, RBBP7, SAP18, SAP30, SIN3A, SIN3B [PMID 8224841, 9139820, 9150133, 9150134, 9150135, 9150137 and 33 more].
- Found in complexes with one another: CHD3, CHD4, GATAD2A, GATAD2B, HDAC1, HDAC2, MBD2, MBD3, MTA2, RBBP4, RBBP7 [PMID 10444591, 11102443, 11297506, 11756549, 12198550, 14681455 and 8 more].
- Found in complexes with one another: CHD3, CHD4, GATAD2A, GATAD2B, HDAC1, HDAC2, MBD3, MBD3L2, MTA2, RBBP4, RBBP7.
- Found in complexes with one another: HDAC1, HDAC2, NCOR1, RBBP4, RBBP7, SAP18, SAP30, SIN3A, SIN3B [PMID 10049357, 11013263].
- Found in complexes with one another: HDAC1, TFCP2, YY1.
- Found in complexes with one another: FKBP3, HDAC1, HDAC2.
- Found in complexes with one another: HDAC1, RAN, XPO1 [PMID 10209022, 10786834, 12453419].
- Found in complexes with one another: HDAC1, NFKBIA.
- Found in complexes with one another: HDAC1, SMAD7.
- Found in complexes with one another: HDAC1, SUMO1.
- Found in complexes with one another: HDAC2, SAP30, YY1.
- Found in complexes with one another: H2AC20, H2BC21, H3C13, H4C1 [PMID 12786946, 14681455, 26694698].
- Found in complexes with one another: H2AC20, H2BC21, H3C14, H4C11 [PMID 12786946, 14681455, 26694698].
- Found in complexes with one another: H2AC20, H2BC21, H3C15, H4C12 [PMID 12786946, 14681455, 26694698].
- Found in complexes with one another: H2AC20, H2BC21, H3C13, H4C13 [PMID 12786946, 14681455, 26694698].
- Found in complexes with one another: H2AC20, H2BC21, H3C13, H4C14 [PMID 12786946, 14681455, 26694698].
- Found in complexes with one another: H2AC20, H2BC21, H3C13, H4C15 [PMID 12786946, 14681455, 26694698].
- Found in complexes with one another: H2AC20, H2BC21, H3C13, H4C16 [PMID 12786946, 14681455, 26694698].
- Found in complexes with one another: H2AC20, H2BC21, H3C13, H4C2 [PMID 12786946, 14681455, 26694698].
- Found in complexes with one another: H2AC20, H2BC21, H3C13, H4C3 [PMID 12786946, 14681455, 26694698].
- Found in complexes with one another: H2AC20, H2BC21, H3C13, H4C4 [PMID 12786946, 14681455, 26694698].
- Found in complexes with one another: H2AC20, H2BC21, H3C13, H4C5 [PMID 12786946, 14681455, 26694698].
- Found in complexes with one another: H2AC20, H2BC21, H3C13, H4C6 [PMID 12786946, 14681455, 26694698].
- Found in complexes with one another: H2AC20, H2BC21, H3C13, H4C8 [PMID 12786946, 14681455, 26694698].
- Found in complexes with one another: H2AC20, H2BC21, H3C13, H4C9 [PMID 12786946, 14681455, 26694698].
- Found in complexes with one another: H3C13, H4C11 [PMID 14681455, 26694698].
- Found in complexes with one another: H3C13, H4C12 [PMID 14681455, 26694698].
- Found in complexes with one another: H3C14, H4C1 [PMID 14681455, 26694698].
- Found in complexes with one another: H3C14, H4C12 [PMID 14681455, 26694698].
- Found in complexes with one another: H3C14, H4C13 [PMID 14681455, 26694698].
- Found in complexes with one another: H3C14, H4C14 [PMID 14681455, 26694698].
- Found in complexes with one another: H3C14, H4C15 [PMID 14681455, 26694698].
- Found in complexes with one another: H3C14, H4C16 [PMID 14681455, 26694698].
- Found in complexes with one another: H3C14, H4C2 [PMID 14681455, 26694698].
- Found in complexes with one another: H3C14, H4C3 [PMID 14681455, 26694698].
- Found in complexes with one another: H3C14, H4C4 [PMID 14681455, 26694698].
- Found in complexes with one another: H3C14, H4C5 [PMID 14681455, 26694698].
- Found in complexes with one another: H3C14, H4C6 [PMID 14681455, 26694698].
- Found in complexes with one another: H3C14, H4C8 [PMID 14681455, 26694698].
- Found in complexes with one another: H3C14, H4C9 [PMID 14681455, 26694698].
- Found in complexes with one another: H3C15, H4C1 [PMID 14681455, 26694698].
- Found in complexes with one another: H3C15, H4C11 [PMID 14681455, 26694698].
- Found in complexes with one another: H3C15, H4C13 [PMID 14681455, 26694698].
- Found in complexes with one another: H3C15, H4C14 [PMID 14681455, 26694698].
- Found in complexes with one another: H3C15, H4C15 [PMID 14681455, 26694698].
- Found in complexes with one another: H3C15, H4C16 [PMID 14681455, 26694698].
- Found in complexes with one another: H3C15, H4C2 [PMID 14681455, 26694698].
- Found in complexes with one another: H3C15, H4C3 [PMID 14681455, 26694698].
- Found in complexes with one another: H3C15, H4C4 [PMID 14681455, 26694698].
- Found in complexes with one another: H3C15, H4C5 [PMID 14681455, 26694698].
- Found in complexes with one another: H3C15, H4C6 [PMID 14681455, 26694698].
- Found in complexes with one another: H3C15, H4C8 [PMID 14681455, 26694698].
- Found in complexes with one another: H3C15, H4C9 [PMID 14681455, 26694698].
- Found in complexes with one another: GATA1, HDAC3.
- Found in complexes with one another: NUP153, NUP210, NUP214, NUP62, RANBP2, RANGAP1, SUMO1, UBE2I [PMID 12791264, 14681455, 22194619, 22464730, 23090414, 24174529 and 7 more].
- Found in complexes with one another: GATA2, HDAC3.
- Found in complexes with one another: HDAC3, NCOR2 [PMID 10809664, 10944117, 11013263, 12628926, 26663086].
- Found in complexes with one another: HDAC3, NFKBIA.
- Found in complexes with one another: HDAC3, NR2C1.
- Found in complexes with one another: HDAC3, STAT3.
- Found in complexes with one another: HDAC3, YY1.
- Found in complexes with one another: NFKB1, NFKBIA, RELA [PMID 9135156, 9556555, 9738011, 9751059, 11973130, 12620219 and 6 more].
- Found in complexes with one another: HDAC8, SMG5.
- Found in complexes with one another: PRMT5, WDR77 [PMID 11756452, 12560496, 12972618, 14681455, 15670829, 21081503 and 3 more].
- Found in complexes with one another: TNF, TNFRSF1A [PMID 8612133, 16537970, 20005846].